Pathway figure: Autotrophic product formation in C
Paper: Metabolic engineering of Clostridium autoethanogenum for selective alcohol production. Fungmin Liew, et al. Metab Eng. 2017 Mar;40:104-114. PMC5367853, F1

Caption: Autotrophic product formation in C. autoethanogenum. The ATP-efficient, indirect ethanol route employing phosphotransacetylase (Pta), acetate kinase (Ack) and aldehyde:ferredoxin oxidoreductase (AOR) are depicted in green. The direct ethanol biosynthesis route utilizing bi-functional aldehyde/alcohol dehydrogenase (AdhE), CoA-dependent acetaldehyde dehydrogenase (Ald) and alcohol dehydrogenase (Adh) is shown in red. AlsS = acetolactate synthase; 2,3-BDH =2,3-butanediol dehydrogenase; BudA = acetolactate decarboxylase; CODH = carbon monoxide dehydrogenase; CoFeSP = corrinoid iron sulphur protein; Fdox = oxidized ferredoxin; Fdred = reduced ferredoxin; Hyt = NADP-dependent electron bifurcating hydrogenase; LdhA = lactate dehydrogenase; Nfn = transhydrogenase; Pfor = pyruvate:ferredoxin oxidoreductase; Rnf = H+-translocating ferredoxin: NAD+-oxidoreductase; WLP = Wood-Ljungdahl Pathway. (For interpretation of the references to color in this figure legend, the reader is referred to the web version of this article.)
